Regulog: Mll1683 - Rhizobiales
Species: Rhizobiales
Database: RegPrecise 3
Biological process: Sugar utilization
Regulator family: LacI
Regulator type: Transcription factor
Genomes: Mesorhizobium loti MAFF303099 (4 genes); Rhizobium sp. NGR234 (4 genes); Rhizobium leguminosarum bv. viciae 3841 (5 genes); Bradyrhizobium japonicum USDA 110 (9 genes); Bradyrhizobium sp. BTAi1 (9 genes); Rhizobium etli CFN 42 (5 genes)
Most common sites: CTATGGTAGCGCTACCATTT, TATTGGTAGCGCTACCATTT, AGTTGACAGCGCTAGCAGAT, ATTTGACAGCGCTGTCAACT, AGTTGACAGCGCTGTCAAAT, ATCTGCTAGCGCTGTCAACT

Regulated gene orthologs, most conserved first:
- mll1682 (sugar ABC transporter, substrate-binding protein): 4 of 6 genomes (mll1682, NGR_b21720, RL1996, RHE_CH01787)
- mll1680 (sugar ABC transporter, ATP-binding protein): 4 of 6 genomes (mll1680, NGR_b21710, RL1997, RHE_CH01788)
- mll1679 (sugar ABC transporter, permease protein): 4 of 6 genomes (mll1679, NGR_b21700, RL1998, RHE_CH01789)
- mll1678 (sugar ABC transporter, permease protein): 4 of 6 genomes (mll1678, NGR_b21690, RL1999, RHE_CH01790)
- mll1683 (Transcriptional regulator, LacI family): 4 of 6 genomes (RL1995, bll3916, BBta_3552, RHE_CH01786)
- COG0129 (L-arabonate dehydratase): 2 of 6 genomes (bll3915, BBta_3551)
- COG4221 (2-keto-3-deoxy-L-fuconate dehydrogenase): 2 of 6 genomes (bll3914, BBta_3550)
- COG1028 (2-keto-3-deoxy-L-fuconate dehydrogenase): 2 of 6 genomes (bll3913, BBta_3549)
- blr3917 (probable sugar ABC transporter, ATP-binding protein): 2 of 6 genomes (blr3917, BBta_3553)
- blr3918 (ABC transporter substrate-binding protein): 2 of 6 genomes (blr3918, BBta_3554)
- blr3919 (probable sugar ABC transporter, permease protein): 2 of 6 genomes (blr3919, BBta_3555)
- blr3920 (putative sugar uptake ABC transporter permease protein): 2 of 6 genomes (blr3920, BBta_3556)
- blr3921 (NAD-dependent epimerase/dehydratase): 2 of 6 genomes (blr3921, BBta_3557)
